Selenium compound metabolic process (Mouse)
GO-CAM causal activity model. Organism: Mus musculus.
Gene products: Inmt, Tpmt

Activities:
1. Se-methyltransferase activity, enabled by Tpmt [sequence orthology: PMID 38159853]
   occurs in: cytosol [PMID 13981612]
   output: methylselenol
   part of: selenium compound metabolic process (primary output trimethylselenonium) [PMID 38159853]
2. methaneselenol methyltransferase activity, enabled by Inmt [sequence orthology: PMID 38159853]
   methylselenol + S-adenosyl-L-methionine zwitterion => dimethylselenide + S-adenosyl-L-homocysteine zwitterion
   occurs in: cytosol [PMID 3350800]
   part of: selenium compound metabolic process (primary output trimethylselenonium) [PMID 38159853]
3. dimethyl selenide methyltransferase activity, enabled by Inmt [direct assay: PMID 3350800]
   dimethylselenide + S-adenosyl-L-methionine zwitterion => trimethylselenonium + S-adenosyl-L-homocysteine zwitterion [PMID 3350800]
   occurs in: cytosol [PMID 3350800]
   part of: selenium compound metabolic process (primary output trimethylselenonium) [PMID 3350800]